SynGO synapse annotation of Syt7
GO-CAM causal activity model. Organism: Drosophila melanogaster.
Rationale: Figure 11A: To examine the subcellular localization of SYT7, an RFP tag was introduced at the 3'-end of the endogenous Syt7 locus using CRISPR. Figure S11A: A similar sfGFP version (SYT7GFP) was also generated with CRISPR that showed the same intra-terminal expression pattern as SYT7RFP. Figure 11CD: Immunostaining of 3rd instar larvae with anti-RFP antisera revealed SYT7RFP was enriched in presynaptic terminals and formed an expansive tubular network near the plasma membrane that extended into the centre of the bouton. Figure S11: Neuronal knockdown of Syt7 with two independent RNAi lines (elavC155-GAL4; UAS-Syt7 RNAi) dramatically reduced SYT7RFP on western blots (Figure 11B) and eliminated expression of SYT7RFP at the NMJ indicating the signal is specific to SYT7. Figure 12: To further characterize the subsynaptic localization of SYT7, fluorescently-tagged compartmental markers or compartment-specific antisera were used for labelling in the Syt7RFP background. Majority of the SYT7 fluorescence colocalises with per-AZ protein dynamin and partially colocalises with presynaptic t-SNARE protein SYX1. SYT7 fluorescence also surrounded the active zone marker BRP indicative of a peri-AZ pattern of localisation. SYT7 has a transmembrane domain as depicted in Q9V4C4_DROME. It also localised with the neuronal membrane marker HRP in Figure 11. Based on this, the term "integral component..." was chosen. As the cytofluorograms of the SYT7 fluorescence with that of the presynaptic, active zone, peri-active zone marker proteins has a lot of variabilities, the term "integral component of presynaptic membrane" was chosen.. Experimental description: To generate SYT7RFP, a donor plasmid that flanked RFP and a DsRed cassette was generated from the pScarless plasmid (courtesy of Kate O'Connor-Giles) with 1 Kb homology arms from the 3' end of the Syt7 gene.

Annotated activities:
1. activity of Syt7 [PMID 32343229]
   occurs in: synaptic membrane (part of neuromuscular junction) [PMID 32343229]

Gene products: Syt7